Bordbar2011_HumanErythrocyte_MetabolicNetwork (BioModels MODEL1106080000): Ascorbate and Aldarate Metabolism
Organism: Homo sapiens
1 reaction.

- Dehydroascorbate + 2 Reduced glutathione -> L-Ascorbate + Oxidized glutathione in the cytoplasm. Glutathione dehydrogenase (dehydroascorbate reductase) (EC 1.8.5.1), no gene assigned.